Wnt Signaling: From Mesenchymal Cell Fate to Lipogenesis and Other Mature Adipocyte Functions
Wnt Signaling: From Mesenchymal Cell Fate to Lipogenesis and Other Mature Adipocyte Functions. Devika P. Bagchi, et al. Diabetes. 2021 Jul;70(7):1419-1430. PMC8336005, F3

β-catenin is the central player in the canonical Wnt pathway. A: β-catenin is comprised of a central 12-unit Armadillo repeat domain (ARM) flanked on either side by distinct N-terminal domain and C-terminal domain (CTD). The N-terminal region consists of conserved serine (S33, S47, S45) and threonine (Thr41) residues that are sequentially phosphorylated by CK1α and GSK3β; phosphorylation of these sites promotes binding to β-TrCP, subsequent ubiquitination, and proteasomal degradation. The ARM region forms a superhelix featuring a positively charged groove that serves as a platform for interactions with various β-catenin binding partners, including E-cadherin, Axin, APC, and TCF/LEF proteins. These partners share overlapping binding sites in the ARM groove and thus typically cannot bind simultaneously. DIX domain, Dishevelled/Axin domain; HMG box domain: high-mobility group box domain; RGS domain: regulator of G-protein signaling domain; TMD, transmembrane domain. B: In the absence of extracellular Wnts (inactive [left panel]), β-catenin is bound by a destruction complex comprised of Axin, APC, GSK3β, CK1α, and PP2A. CK1α and GSK3β sequentially phosphorylate (P) free cytosolic β-catenin, targeting it for ubiquitination (Ub) by β-TrCP and subsequent proteasomal degradation. When canonical Wnts bind to their frizzled receptors and LRP coreceptors (active [right panel]), they trigger an intracellular signaling cascade that leads to hypophosphorylation, stabilization, and accumulation of cytosolic β-catenin. β-catenin can then translocate to the nucleus, displace Groucho/TLE repressors, and coactivate TCF/LEF transcription factors to mediate Wnt target gene expression.

Text mining of the figure suggests these Homo sapiens genes: CTNNB1, CDH1, GSK3B, LRP6, LRP5, APC, COIL, CTD
